ESPL1 (Homo sapiens): relations recorded in PhosphoSitePlus

ESPL1 has its phosphorylation controlled by CAMK2A [PMID 11747808, 12771378, 21712546, 21857030, 22067460, 22424773 and 6 more]; CDK1 [PMID 11747808, 12771378, 16868023, 17484111, 17974570, 18843049 and 9 more]; MAPK1 [PMID 11747808, 12771378, 16868023, 17484111, 17974570, 18843049 and 9 more]; PLK1 [PMID 17974570, 18669648, 19690332, 21983960, 22115753, 22424773 and 2 more]; PRKACA [PMID 11747808, 12771378, 21712546, 21857030, 22067460, 22424773 and 6 more].